Characterised fungal biosynthetic genes: FR901379 (FunBGCs)

Organism: Coleophoma empetri

Genes, in cluster order
- mcfJ (WOZ30796.1; 680 aa, +): transcription factor McfJ

References: PMID 36879280